Organism: Homo sapiens

Ligands in cell-cell communication lists:
- Lipoprotein, Lp(a) (LPA): listed by Kirouac 2010

Receptor: ????